RALYL (RALY RNA binding protein-like)
Signalling relations curated in SPIKE. Organism: Homo sapiens.

- Interacts with: AEBP2 (Y2H) [PMID 16189514]; CEP170P1 (Y2H) [PMID 16189514]; CCDC85B (Y2H) [PMID 16189514]; EWSR1 (Y2H) [PMID 16189514]; ZNF408 (Y2H) [PMID 16189514]; RBM41 (Y2H) [PMID 16189514]; FXR2 (Y2H) [PMID 16189514]; HNRNPC (Y2H) [PMID 16189514]; LMO3 (Y2H) [PMID 16189514]; TSNAX (Y2H) [PMID 19447967]; THAP1 (Y2H) [PMID 16189514]; RALYL (Y2H) [PMID 16189514]; RALYL (Y2H) [PMID 16189514]; MCRS1 (Y2H) [PMID 16189514]